Reaction: AH2 + 3-methyl-2-butenal + adenine = A + N(6)-dimethylallyladenine + H2O
Not balanced or not checked.
Compounds:
- AH2 (MNXM1102421; seedM:cpd11610)
- 3-methyl-2-butenal (MNXM1359; chebi:15825), C5H8O, charge 0, SMILES CC(C)=CC=O
- adenine (MNXM168; chebi:16708), C5H5N5, charge 0, SMILES NC1=C2N=CNC2=NC=N1
- A (MNXM35; chebi:13193), H4*, charge 0, SMILES [H][*]([H])([H])[H]
- N(6)-dimethylallyladenine (MNXM727256; chebi:17660), C10H13N5, charge 0, SMILES CC(C)=CCNC1=C2N=CNC2=NC=N1
- H2O (WATER; mnx:WATER), H2O, charge 0, SMILES [H]O[H]

The same reaction in each source database:
- ModelSEED: H2O + N6-Dimethylallyladenine + A = Adenine + 3-Methylbut-2-enal + AH2

Names: N6-dimethylallyladenine:(acceptor) oxidoreductase; R05708; cytokinin dehydrogenase
EC numbers: 1.5.99.12 (cytokinin dehydrogenase)
Source identifiers: ModelSEED rxn06952
MetaNetX MNXR125739
